Curated chemical-gene interactions, Comparative Toxicogenomics Database
Organism: Homo sapiens

Interactions in context:
- the compound binds to and results in decreased activity of CYP2C9 protein (PMID 20429590)
- [the compound binds to and results in increased activity of NR1I2 protein] which results in increased expression of CYP2C9 mRNA (PMID 20735727)
- the compound inhibits the reaction [[CYP2C9 protein results in increased hydroxylation of Warfarin] which results in increased chemical synthesis of 7-hydroxywarfarin] (PMID 20429590)
- [CYP2C9 gene polymorphism affects the metabolism of Warfarin] which affects the abundance of the compound (PMID 27539372)
- [the compound binds to and results in increased activity of NR1I2 protein] which results in increased expression of CYP3A4 mRNA (PMID 20735727)
- the compound binds to and results in increased activity of NR1I2 protein (PMID 20735727)
- the compound binds to and results in decreased activity of UGT2B7 protein (PMID 25393417)
- [the compound binds to and results in decreased activity of UGT2B7 protein] which results in decreased glucuronidation of Zidovudine (PMID 25393417)
- the compound inhibits the reaction [UGT2B7 protein results in increased glucuronidation of Zidovudine] (PMID 25393417)

Effects on cell and tissue processes:
- the compound results in decreased xenobiotic glucuronidation, in Microsomes, Liver (PMID 25393417)
- [the compound results in decreased xenobiotic glucuronidation] which results in decreased glucuronidation of Zidovudine, in Microsomes, Liver (PMID 25393417)

Compound: 4'-hydroxywarfarin (MeSH C059853)
